microRNA: hsa-miR-25-3p
Species: Homo sapiens
Database: DIANA-TarBase

Experimentally supported targets (212):
AARS1 ADM AGFG1 ANKIB1 ANKRD18A APPL1 ARFGEF2 ARHGEF10 ARL5B ARRDC3 ASH1L AURKA BAG5 BCL11A BCL2L11 BET1L BTG2 BUB1 C21orf91 C2CD5 CCDC186 CCT6A CD59 CD69 CDC27
CDK4 CDKN1A CEP85 CHST9 CIP2A CKAP5 CLIP1 CNEP1R1 CNIH1 CNOT11 COL1A2 COL4A1 CORO1C COX8A CPEB2 CPEB3 CREBBP CTBP1 DAZAP2 DBT DCAF6 DDX3X DEAF1 DENND4B DENND5A
DGKE DIPK1A DKK4 DNAJB9 DSTN DSTYK DUSP5 DUSP6 E2F3 EFR3A EIF4G2 ENSG00000183558 ENTPD4 EPCAM ERGIC2 EXOC6B FAM135A FAM20C FANCI FBN2 FBXW7 FNDC3B FOXJ3 G3BP2 GATM
GFPT2 GNPDA1 GOLGA1 GOLGA3 GOLGA8A GPAT3 GPBP1 H1-5 H2BC18 H2BC9 HIPK3 HLA-E HNF1B HYCC2 IKZF2 IL10RB ITGA5 ITGAV ITPRID2 JMY KIAA0232 KIF5B KIFBP KLF4 KLF6
KRAS KRIT1 LAMB1 LIN7C LPAR1 LRPAP1 MAN2A1 MAP1B MCL1 MCOLN2 MMD MMUT MTHFD2 MTPN MTR MYO10 MYO18A NCKAP1 NDE1 NDUFAF3 NECAP1 NEK7 NPM1 NSMCE3 NTN4
OCIAD1 PALLD PAQR3 PCMTD1 PDK2 PGRMC1 PHB2 PIK3CB PPP2R5E PRDM15 PRKCE PRNP PSMB1 PTBP3 PTGER4 RAB29 RAB8B RABEP1 RAD21 RAPGEF6 RARS1 RBM27 RBPJ RIC1 RIOK3
RNF115 RP2 RPL6 RPL7A RRBP1 RSBN1 RTN4 RUNX1 SAMD9L SEC23A SEL1L SGK3 SH3PXD2A SIK2 SLC35A4 SLC35B3 SLC4A4 SLFN5 SMAD2 SNX13 SOS1 SOX4 SRPRA SRRM2 STAG1
STING1 STK39 SYNPR TAOK1 TBL1XR1 TCEA1 TFRC TLN1 TMEM25 TMX4 TNFRSF11B TNPO2 TNRC6C TRAF3 TRAM2 TRIO TVP23B TXNRD1 UBAP2L UBE2W UBR1 USP45 USP9X UTP15 VAT1
VPS26A WDR20 YBX1 YPEL2 YWHAH ZBTB38 ZC3H12C ZC3H13 ZFC3H1 ZNF211 ZNF470 ZNF91
